Regulator: CHRM5
Type: protein
Organism: Homo sapiens
Identifier: P08912
Protein name: Muscarinic acetylcholine receptor M5

Targets:
1. CHRM5 up-regulates the activity of GNA14 by binding. PMID 31160049
2. CHRM5 up-regulates the activity of GNA15 by binding. PMID 31160049, PMID 37742189
3. CHRM5 up-regulates the activity of GNAI1 by binding. PMID 31160049
4. CHRM5 up-regulates the activity of GNAI3 by binding. PMID 31160049
5. CHRM5 up-regulates the activity of GNAO1 by binding. PMID 31160049, PMID 37742189
6. CHRM5 up-regulates the activity of GNAQ by binding. PMID 31160049, PMID 37742189
7. CHRM5 up-regulates the activity of GNAZ by binding. PMID 31160049